Type: complex
Organism: Homo sapiens

Curated causal relations that act on it:
CASP7 (Caspase-7) is a component of [this complex]; regulator modified by cleavage:Asp206.
  Evidence (PMID 11701129): The quaternary structure of caspase-7 comprises two closely associated heterodimers, with each heterodimer consisting of a large and a small subunit.

Regulated entity: Caspase 7 complex
Identifier: SIGNOR-C232
Members: CASP7